Olfr1133 (MGI:MGI:3030967)
Organism: Mus musculus
Type: Gene Ontology causal activity model

Annotated activities:
- Or5w1b acts causally upstream of or within sensory perception of smell [sequence alignment: PMID 14611657]
- Or5w1b acts causally upstream of or within G protein-coupled receptor signaling pathway [sequence alignment: PMID 14611657]
- Or5w1b has olfactory receptor activity [sequence alignment: PMID 14611657]
Other statements:
- Or5w1b (located in membrane) [sequence alignment: PMID 14611657]